gamma-tubulin complex component 5
KEGG ortholog K16572
Symbol: TUBGCP5, GCP5

[Functional classification]
- KEGG Orthology (KO) > Brite Hierarchies > Protein families: genetic information processing > Chromosome and associated proteins
- KEGG Orthology (KO) > Brite Hierarchies > Protein families: signaling and cellular processes > Cytoskeleton proteins
- Chromosome and associated proteins > Eukaryotic type > Centrosome formation proteins > Microtubules and associated factors > gamma-tubulin ring complex
- Cytoskeleton proteins > Eukaryotic cytoskeleton proteins > Microtubules > Tubulin-binding proteins > Gamma-tubulin complex components

[Genes in model organisms]
- Homo sapiens (human): TUBGCP5
- Mus musculus (house mouse): Tubgcp5
- Drosophila melanogaster (fruit fly): 3L:complement(<4993950..>4996877) t-Grip128, Dmel_CG9201
- Arabidopsis thaliana (thale cress): AT1G20570, emb1427
- Rattus norvegicus (rat): Tubgcp5
- Danio rerio (zebrafish): tubgcp5
- Oryza sativa japonica (Japanese rice): 4329507, 4352744

[References]
- Murphy SM et al. GCP5 and GCP6: two new members of the human gamma-tubulin complex. Mol Biol Cell 12:3340-52 (2001) doi:10.1091/mbc.12.11.3340
